Signaling cascades that regulate the intrinsic and extrinsic pathways of apoptosis
The Role of microRNA in Gastric Malignancy. Toshihiro Nishizawa, et al. Int J Mol Sci. 2013 May;14(5):9487-9496. PMC3676795, Figure 2

Signaling cascades that regulate the intrinsic and extrinsic pathways of apoptosis. Receptor tyrosine kinase detects survival stimuli such as growth factors and induces phosphoinositide 3-kinase (PI3K)/Akt signaling cascades that ultimately result in the inhibition of the pro-apoptotic protein, Bad. Pro-apoptotic and anti-apoptotic proteins govern the intrinsic cell death pathway, which results in the release of cytochrome c from the mitochondria and induction of the caspase cascade. Signaling through death receptors initiates the extrinsic pathway of apoptosis.

Text mining of the figure suggests these Homo sapiens genes: FADD, PTEN, MIR375, PDK1, BAD, BID, BNIP3L, BAX, XIAP
